Pathway figure: Luteolin Ameliorates Experimental Pulmonary Arterial Hypertension via Suppressing Hippo-YAP/PI3K/AKT Signaling Pathway
Paper: Luteolin Ameliorates Experimental Pulmonary Arterial Hypertension via Suppressing Hippo-YAP/PI3K/AKT Signaling Pathway. Wanyun Zuo, et al. Front Pharmacol. 2021;12:663551. PMC8082250, F1

Caption: Experimental design. PAH rat models are established by single abdominal subcutaneous injection of MCT (60 mg/kg) on day 0. Subsequently, these rats of luteolin group were also was intragastrically given luteolin at 100 mg/kg/day, suspended in 0.5% carboxymethyl cellulose sodium from days 15–28. The same volume of 0.5% carboxymethyl cellulose sodium was given to the control and MCT-exposed groups from days 15–28. At the end, various experimental methods were used to evaluated the effects of luteolin. MCT, monocrotaline.
